An enzyme

[Reaction]
(2E,6E)-farnesyl diphosphate + H2O = valerianol + diphosphate

[Reactions in KEGG]
trans,trans-Farnesyl diphosphate + H2O <=> Valerianol + Diphosphate (R12456)

[Substrates]
(2E,6E)-farnesyl diphosphate; H2O

[Products]
valerianol; diphosphate

This enzyme is valerianol synthase.
EC 4.2.3.204
Class: Lyases > Carbon-oxygen lyases > Acting on phosphates
Systematic name: (2E,6E)-farnesyl-diphosphate diphosphate-lyase (valerianol-forming)
Also called: ChTPS1 (gene name); CsiTPS8 (gene name)

[Comment]
The enzyme was characterized from the trees Camellia hiemalis and Camellia sinensis (black tea). The enzyme from Camellia hiemalis produces (2Z,6E)-hedycaryol as a minor product.

[Orthologs]
(2E,6E)-hedycaryol/valerianol synthase (TPS1, K23724)

[History]
EC 4.2.3.204 created 2019

[References]
Hattan JI et al. Identification of novel sesquiterpene synthase genes that mediate the biosynthesis of valerianol, which was an unknown ingredient of tea. Sci Rep 8:12474 (2018) PMID:30127518
